Regulon: SCO7341 regulon
Species: Streptomyces coelicolor A3(2)
Database: Abasy Atlas

Activated targets (2):
- SCOr18: weak evidence
- SCO5555: weak evidence
